Pathway figure: MERS-CoV inhibits innate antiviral signaling
Paper: Molecular Pathogenesis of Middle East Respiratory Syndrome (MERS) Coronavirus. Arinjay Banerjee, et al. Curr Clin Microbiol Rep. 2019;6(3):139-147. PMC7100557, F2
Possible Homo sapiens genes, matched automatically to the figure's text: RIGI, TLR8, TLR7, TLR3, MAVS, STAT2, IRF3, IRF9
Possible Mus musculus genes, matched automatically to the figure's text: Rigi, Tlr8, Tlr7, Tlr3, Mavs, Stat2, Irf3, Irf9

Caption: MERS-CoV inhibits innate antiviral signaling. Mammalian cells have evolved conserved pathogen sensing molecules called pattern recognition receptors (PRRs). When a coronavirus, such as MERS-CoV, infects a human cell, the virus produces dsRNA as replication and transcription intermediates. dsRNA stimulates cellular sensors of viral nucleic acid such as TLR3, RIGI, and MDA5. These sensors, through adaptor proteins and cellular kinases (TBK1 and IKKε), activate interferon regulatory factor 3 (IRF3). Activated IRF3 molecules form homodimers and translocate to the nucleus of the infected cell to induce the expression of type I IFNs (IFNα and IFNβ). IFNs then bind to IFN α/β receptor (IFNAR) to stimulate the Jak/Stat pathway, which in turn induces the expression of antiviral interferon-stimulated genes (ISGs). ISGs protect cells from subsequent virus replication and associated cell damage. MERS-CoV proteins M and ORFs 4a, 4b, and 5 (depicted in italics) have evolved different strategies to inhibit the expression of interferon and ISGs. ER = endoplasmic reticulum
